RPS17P16 (Homo sapiens): relations recorded in Comparative Toxicogenomics Database

RPS17P16 is affected by butan-1-ol [PMID 29432896].